Ubiquitin (cpd11689) in ModelSEED biochemistry

KEGG C00496

Formed in:
- H2O + Ubiquitin C-terminal thiolester <=> Thiol + Ubiquitin (rxn06163, EC 3.1.2.15)
Consumed in:
- ATP + Ubiquitin + Protein lysine <=> PPi + AMP + Protein N-ubiquityllysine (rxn06516, EC 6.3.2.19)
- ATP [inside] + Calmodulin [inside] + Ubiquitin [outside] <=> PPi [outside] + AMP [inside] + (Ubiquitin)n-calmodulin [inside] (rxn06880, EC 6.3.2.21)
- ATP + Calmodulin + Ubiquitin <=> PPi + AMP + (Ubiquitin)n-calmodulin (rxn15531, EC 6.3.2.21)